Organism: Mycobacterium tuberculosis (strain ATCC 25177 / H37Ra)

Sub-pathway: phenylpyruvate from prephenate
Step 1 of 1: Prephenate dehydratase, gene pheA (MRA_3878), UniProt A5U9G7, EC 4.2.1.51
  prephenate + H(+) = 3-phenylpyruvate + CO2 + H2O [RHEA:21648]

Pathway: L-phenylalanine biosynthesis (amino-acid biosynthesis) in Mycobacterium tuberculosis (strain ATCC 25177 / H37Ra).
